3-keto-steroid reductase (3-keto sterol reductase, ERG27, UniProt Q12452)

Organism: Saccharomyces cerevisiae S288C
EC: 1.1.1.270

Function:
Responsible for the reduction of the keto group on the C-3 of sterols. Also facilitates the association of ERG7 with lipid particles preventing its digestion in the endoplasmic reticulum and the lipid particles.

Reactions catalysed:
3-Keto-4-methylzymosterol + NADPH => 4a-Methylzymosterol + NADP